# mmu-miR-1898

Organism: Mus musculus
Source: miRTarBase
Content: experimentally tested microRNA to target interactions; genes are those of the organism named

Weak evidence from HITS-CLIP, PMID 23597149 (1):
- Mmachc (methylmalonic aciduria cblC type, with homocystinuria)

Weak evidence from HITS-CLIP, PMID 25083871 (2):
Nras, Col4a5
